Candidate Homo sapiens genes, from OCR of the figure and alias matching: ACACB, ACACA, ALB, KLK15, MECR, SLC31A1, ELL

Caption: Revisited model for ACC/ethylene biosynthesis and signaling. (A) ACC/ethylene signaling pathway in normal conditions, where the responses are mainly mediated by ethylene. A major portion of ACC is converted to ethylene by ACO. The signal is then transferred via key signaling components ultimately leading to ethylene responses. The remaining ACC is transported to other tissues, conjugated to storage forms or perceived by (a) putative ACC receptor(s). Subsequent ACC responses are assumed to be minimal. (B) ACC/ethylene signaling pathway in conditions where ACC accumulates and leads to ACC-specific responses. ACC accumulation can result from an inhibition of ACO by inhibitors (e.g., AIB; shown in red), saturation of ACO activity (leading to overflow), or any other inhibition of ACO caused by internal or external signals. Elevated levels of ACC bind to its receptor(s), activating unidentified downstream components, ultimately leading to ACC-specific responses. Alternatively, ACC could, upon interaction with its receptor(s) act via EIN2, activating ethylene-mediated gene expression, while bypassing the need for ethylene perception. Additionally, the ACO inhibitor AIB potentially affects other ACC binding proteins such as putative receptors, transporters or conjugating enzymes. Arrow-headed lines represent stimulatory interactions. Bar-headed lines represent inhibitory interactions. Thick lines depict the predominantly active pathway. Dashed lines indicated relations that have not been demonstrated experimentally. 1-MCP, 1-methylcyclopropene; ACC, 1-aminocyclopropane-1-carboxylic acid; ACO, ACC oxidase; ACS, ACC synthase; AIB, 2-aminoisobutyric acid; CTR, constitutive triple response; ETR, ethylene response; ERS, ethylene response sensor; EIN, ethylene insensitive; EIL, EIN3-like.
Paper: The Ethylene Precursor ACC Affects Early Vegetative Development Independently of Ethylene Signaling. Lisa Vanderstraeten, et al. Front Plant Sci. 2019;10:1591. PMC6908520, F7
Pathway figure: Revisited model for ACC/ethylene biosynthesis and signaling
